cyamemazine sulfoxide
Homo sapiens, Comparative Toxicogenomics Database, MeSH C533908

Cyamemazine sulfoxide results in decreased activity of protein:
- KCNH2 (PMID 18957172)
